# S1a-S2a:*-C5a:C1b-C1b (part 2 of 3)
KEGG reaction class RC00004 (atom-type changes at the reaction centre, the different atoms and the matched atoms)

## Reactions
* (S)-2-Benzoylsuccinyl-CoA + CoA <=> Benzoyl-CoA + Succinyl-CoA (R05587)
* Cyclohexane-1-carboxylate + CoA + ATP <=> Cyclohexane-1-carbonyl-CoA + AMP + Diphosphate (R05620)
* N6,N6,O-Tridemethylpuromycin-5'-phosphate + Acetyl-CoA <=> N-Acetyl-N6,N6,O-tridemethylpuromycin-5'-phosphate + CoA (R05672)
* Ferulate + CoA + ATP <=> Feruloyl-CoA + Products of ATP breakdown (R05744)
* Phenylacetyl-CoA + Glycine <=> Phenylacetylglycine + CoA (R05841)
* Minovincinine + Acetyl-CoA <=> Echitovenine + CoA (R05870)
* Acetyl-CoA + 16-Epivellosimine <=> CoA + Vinorine (R05876)
* G00144 + Palmitoyl-CoA <=> G00145 + CoA (R05918)
* Taxa-4(20),11(12)-dien-5alpha-ol + Acetyl-CoA <=> Taxa-4(20),11(12)-dien-5alpha-yl acetate + CoA (R06307)
* 10-Deacetyl-2-debenzoylbaccatin III + Benzoyl-CoA <=> 10-Deacetylbaccatin III + CoA (R06310)
* 10-Deacetylbaccatin III + Acetyl-CoA <=> Baccatin III + CoA (R06311)
* Isopenicillin N + Acyl-CoA + H2O <=> Penicillin + CoA + L-2-Aminoadipate (R06361)
* Perillic acid + CoA + ATP <=> Perillyl-CoA + H2O + ADP + Orthophosphate (R06367)
* Perillic acid + CoA + ATP <=> Perillyl-CoA + H2O + AMP + Diphosphate (R06368)
* (3R)-3-Isopropenyl-6-oxoheptanoate + CoA + ATP <=> (3R)-3-Isopropenyl-6-oxoheptanoyl-CoA + H2O + ADP + Orthophosphate (R06396)
* cis-2-Methyl-5-isopropylhexa-2,5-dienoic acid + ATP + CoA <=> cis-2-Methyl-5-isopropylhexa-2,5-dienoyl-CoA + AMP + Diphosphate (R06409)
* trans-2-Methyl-5-isopropylhexa-2,5-dienoic acid + ATP + CoA <=> trans-2-Methyl-5-isopropylhexa-2,5-dienoyl-CoA + AMP + Diphosphate (R06410)
* 2,6-Dimethyl-5-methylene-3-oxo-heptanoyl-CoA + CoA <=> 3-Isopropylbut-3-enoyl-CoA + Propanoyl-CoA (R06414)
* 3-Isopropylbut-3-enoyl-CoA + H2O <=> 3-Isopropyl-3-butenoic acid + CoA (R06415)
* 5 Methylmalonyl-CoA + 2 Malonyl-CoA + (2S)-Ethylmalonyl-CoA + 7 NADPH + 7 H+ <=> 8 CoA + Tylactone + 8 CO2 + 3 H2O + 7 NADP+ (R06448)
* Malonyl-CoA + 6 Methylmalonyl-CoA + 6 NADPH + 6 H+ <=> 8,8a-Deoxyoleandolide + 7 CoA + 7 CO2 + H2O + 6 NADP+ (R06453)
* 5 (S)-Methylmalonyl-CoA + Malonyl-CoA + 5 NADPH + 5 H+ <=> 10-Deoxymethynolide + 6 CoA + 6 CO2 + 5 NADP+ + 2 H2O (R06458)
* 6 (S)-Methylmalonyl-CoA + Malonyl-CoA + 5 NADPH + 5 H+ <=> Narbonolide + 7 CoA + 7 CO2 + 5 NADP+ + 2 H2O (R06459)
* 2-Methylbutanoyl-CoA + 5 Methylmalonyl-CoA + 7 Malonyl-CoA + 9 NADPH + 9 H+ <=> 6,8a-Seco-6,8a-deoxy-5-oxoavermectin ''2a'' aglycone + 12 CO2 + 13 CoA + 5 H2O + 9 NADP+ (R06480)
* 2-Methylbutanoyl-CoA + 5 Methylmalonyl-CoA + 7 Malonyl-CoA + 9 NADPH + 9 H+ <=> 6,8a-Seco-6,8a-deoxy-5-oxoavermectin ''1a'' aglycone + 12 CO2 + 13 CoA + 6 H2O + 9 NADP+ (R06481)
* 2-Methylpropanoyl-CoA + 5 Methylmalonyl-CoA + 7 Malonyl-CoA + 9 NADPH + 9 H+ <=> 6,8a-Seco-6,8a-deoxy-5-oxoavermectin ''2b'' aglycone + 12 CO2 + 13 CoA + 5 H2O + 9 NADP+ (R06482)
* 2-Methylpropanoyl-CoA + 5 Methylmalonyl-CoA + 7 Malonyl-CoA + 9 NADPH + 9 H+ <=> 6,8a-Seco-6,8a-deoxy-5-oxoavermectin ''1b'' aglycone + 12 CO2 + 13 CoA + 6 H2O + 9 NADP+ (R06483)
* Acetyl-CoA + 2 Malonyl-CoA <=> Triacetate lactone + 3 CoA + 2 CO2 (R06510)
* (3R)-3-Isopropenyl-6-oxoheptanoate + CoA + ATP <=> (3R)-3-Isopropenyl-6-oxoheptanoyl-CoA + H2O + AMP + Diphosphate (R06515)
* Acyl-CoA + Sphinganine <=> CoA + Dihydroceramide (R06517)
* C26-CoA + Phytosphingosine <=> CoA + Phytoceramide (R06527)
* Cyanidin 3-O-glucoside + p-Coumaroyl-CoA <=> Cyanidin 3-O-(6-O-p-coumaroyl)glucoside + CoA (R06544)
* Cyanidin 3,5-O-diglucoside + p-Coumaroyl-CoA <=> Cyanidin 3-O-(6-O-p-coumaroyl)glucoside-5-O-glucoside + CoA (R06545)
* p-Coumaroyl-CoA + 3 Malonyl-CoA + NADPH + H+ <=> Isoliquiritigenin + 4 CoA + 3 CO2 + NADP+ + H2O (R06568)
* 5-Hydroxyferuloyl-CoA + NADPH + H+ <=> 5-Hydroxyconiferaldehyde + CoA + NADP+ (R06569)
* 5-Hydroxyferulic acid + CoA + ATP <=> 5-Hydroxyferuloyl-CoA + AMP + Diphosphate (R06583)
* 3,5-Dihydroxyphenylacetyl-CoA + Oxygen <=> 3,5-Dihydroxyphenylglyoxylate + CoA (R06624)
* 4 Malonyl-CoA <=> 3,5-Dihydroxyphenylacetyl-CoA + 3 CoA + 4 CO2 + H2O (R06625)
* Acetyl-CoA + 7 Malonyl-CoA + Acyl-carrier protein <=> 3,5,7,9,11,13,15-Heptaoxo-hexadecanoyl-[acp] + 7 CO2 + 7 CoA (R06635)
* Butanoyl-CoA + 7 Malonyl-CoA + Acyl-carrier protein <=> 3,5,7,9,11,13,15-Heptaoxo-octadecanoyl-[acp] + 7 CO2 + 7 CoA (R06637)
* Malonamoyl-CoA + 8 Malonyl-CoA + Acyl-carrier protein <=> 18-Carbamoyl-3,5,7,9,11,13,15,17-octaoxooctadecanoyl-[acp] + 8 CO2 + 9 CoA (R06641)
* 10 Malonyl-CoA + Acyl-carrier protein <=> 3,5,7,9,11,13,15,17,19-Nonaoxo-eicosanoyl-[acp] + 10 CO2 + 10 CoA (R06643)
* Propanoyl-CoA + 9 Malonyl-CoA + Acyl-carrier protein <=> 3,5,7,9,11,13,15,17,19-Nonaoxo-henicosanoyl-[acp] + 9 CO2 + 9 CoA (R06644)
* Butanoyl-CoA + 9 Malonyl-CoA + Acyl-carrier protein <=> 3,5,7,9,11,13,15,17,19-Nonaoxo-docosanoyl-[acp] + 9 CO2 + 9 CoA (R06645)
* Pseudoecgonine + ATP + CoA <=> Pseudoecgonyl-CoA + AMP (R06731)
* Acetyl-CoA + Tropine <=> CoA + Acetyltropine (R06735)
* Acetyl-CoA + Pseudotropine <=> CoA + Acetylpseudotropine (R06736)
* Biochanin A-beta-D-glucoside + Malonyl-CoA <=> Biochanin A 7-O-(6-O-malonyl-beta-D-glucoside) + CoA (R06796)
* Isoquercitrin + Malonyl-CoA <=> Quercetin 3-O-(6-O-malonyl-beta-D-glucoside) + CoA (R06797)
* Pelargonidin 3-O-(6-caffeoyl-beta-D-glucoside) 5-O-beta-D-glucoside + Malonyl-CoA <=> 4'''-Demalonylsalvianin + CoA (R06799)
* 4'''-Demalonylsalvianin + Malonyl-CoA <=> Salvianin + CoA (R06800)
* Pelargonidin 3-O-glucoside + Malonyl-CoA <=> Pelargonidin 3-O-(6-O-malonyl-beta-D-glucoside) + CoA (R06801)
* Kaempferol 3-sophorotrioside + p-Coumaroyl-CoA <=> Kaempferol 3-O-[6-(4-coumaroyl)-beta-D-glucosyl-(1->2)-beta-D-glucosyl-(1->2)-beta-D-glucoside] + CoA (R06806)
* Cyanidin 3-O-glucoside + Malonyl-CoA <=> Cyanidin 3-O-(6-O-malonyl-beta-D-glucoside) + CoA (R06817)
* Apigenin 7-O-beta-D-glucoside + Malonyl-CoA <=> Apigenin 7-(6''-malonylglucoside) + CoA (R06821)
* sn-Glycerol 3-phosphate + Acyl-CoA <=> 2-Acyl-sn-glycerol 3-phosphate + CoA (R06872)
* Naphthyl-2-oxomethyl-succinyl-CoA + CoA <=> 2-Naphthoyl-CoA + Succinyl-CoA (R06908)
* Adipate + CoA + ATP <=> Adipyl-CoA + AMP + Diphosphate (R06944)
* L-2,4-Diaminobutanoate + Acetyl-CoA <=> N(gamma)-Acetyldiaminobutyrate + CoA (R06978)
* 2-Oxobutanoate + CoA <=> Propanoyl-CoA + Formate (R06987)
* Acetyl-CoA + 27-O-Demethyl-25-O-desacetylrifamycin SV <=> CoA + 27-O-Demethylrifamycin SV (R06997)
* Chloroacetyl chloride + Glutathione <=> S-(2-Chloroacetyl)glutathione + Hydrochloric acid (R07093)
* 2-(S-Glutathionyl)acetyl chloride + Glutathione <=> 2-(S-Glutathionyl)acetyl glutathione + Hydrochloric acid (R07094)
* 2-(S-Glutathionyl)acetyl glutathione + H2O <=> 2-S-Glutathionyl acetate + Glutathione (R07124)
* 3-Methyl-2-oxobutanoic acid + CoA + 2 Oxidized ferredoxin <=> 2-Methylpropanoyl-CoA + CO2 + 2 Reduced ferredoxin + H+ (R07160)
* Indolepyruvate + CoA + Oxidized ferredoxin <=> S-2-(Indol-3-yl)acetyl-CoA + CO2 + Reduced ferredoxin (R07161)
* Acetyl-CoA + alpha-2,8-Linked polymer of sialic acid <=> CoA + Polysialic acid acetylated at O-9 (R07249)
* 3 Malonyl-CoA + N-Methylanthraniloyl-CoA <=> 4 CoA + 1,3-Dihydroxy-N-methylacridone + 3 CO2 + H2O (R07250)
* 9 Malonyl-CoA + 11 NADPH + 10 H+ + S-Adenosyl-L-methionine + Acyl-carrier protein <=> Dihydromonacolin L-[acyl-carrier protein] + 9 CoA + 9 CO2 + 11 NADP+ + S-Adenosyl-L-homocysteine + 6 H2O (R07251)
* Acetyl-CoA + 10-Desacetyltaxuyunnanin C <=> CoA + Taxuyunnanin C (R07252)
* Acetyl-CoA + 3 Malonyl-CoA + NADPH + H+ <=> 6-Methylsalicylate + 4 CoA + 3 CO2 + NADP+ + H2O (R07253)
* Malonyl-CoA + Anthocyanidin 3-O-beta-D-glucoside <=> CoA + Anthocyanidin 3-O-(6-O-malonyl-beta-D-glucoside) (R07255)
* 1,4-Dihydroxy-2-naphthoyl-CoA + H2O <=> 1,4-Dihydroxy-2-naphthoate + CoA (R07262)
* Phenylglyoxylyl-CoA + H2O <=> alpha-Oxo-benzeneacetic acid + CoA (R07294)
* Choloyl-CoA + H2O <=> Cholic acid + CoA (R07296)
* 1-(1-Alkenyl)-sn-glycero-3-phosphate + Acyl-CoA <=> 2-Acyl-1-(1-alkenyl)-sn-glycero-3-phosphate + CoA (R07382)
* Acetyl-CoA + Pyruvate + H2O <=> (R)-2-Methylmalate + CoA (R07399)
* ATP + N-Methylanthranilate + CoA <=> AMP + Diphosphate + N-Methylanthraniloyl-CoA (R07416)
* p-Coumaroyl-CoA + Quinate <=> CoA + p-Coumaroyl quinic acid (R07432)
* 5-O-Caffeoylshikimic acid + CoA <=> Caffeoyl-CoA + Shikimate (R07433)
* Glycitin + Malonyl-CoA <=> Malonylglycitin + CoA (R07719)
* Daidzin + Malonyl-CoA <=> Malonyldaidzin + CoA (R07721)
* Ononin + Malonyl-CoA <=> Formononetin 7-O-(6-O-malonyl-beta-D-glucoside) + CoA (R07731)
* (-)-Medicocarpin + Malonyl-CoA <=> Medicarpin 3-O-glucoside-6'-malonate + CoA (R07741)
* Trifolirhizin + Malonyl-CoA <=> (-)-Maackiain-3-O-glucosyl-6''-O-malonate + CoA (R07754)
* Genistin + Malonyl-CoA <=> Malonylgenistin + CoA (R07757)
* Malonyl-CoA + Palmitoyl-CoA <=> 3-Oxostearoyl-CoA + CoA + CO2 (R07758)
* Cyclopropanecarboxylate + CoA + ATP <=> Cyclopropanecarboxyl-CoA + ADP + Orthophosphate (R07828)
* 3-Hydroxy-5-oxohexanoyl-CoA + CoA <=> (S)-3-Hydroxybutanoyl-CoA + Acetyl-CoA (R07833)
* Pelargonidin 3-O-glucoside + Caffeoyl-CoA <=> Pelargonidin 3-O-(6-caffeoyl-beta-D-glucoside) + CoA (R07873)
* Pelargonin + Caffeoyl-CoA <=> Pelargonidin 3-O-(6-caffeoyl-beta-D-glucoside) 5-O-beta-D-glucoside + CoA (R07876)
* Pelargonin + p-Coumaroyl-CoA <=> Pelargonidin 3-O-beta-D-glucoside 5-O-(6-coumaroyl-beta-D-glucoside) + CoA (R07880)
* 2-Naphthoyl-CoA + H2O <=> 2-Naphthoic acid + CoA (R07881)
* Cyanidin 3,5-O-diglucoside + p-Coumaroyl-CoA <=> Cyanidin 3-O-beta-D-glucoside 5-O-(6-coumaroyl-beta-D-glucoside) + CoA (R07882)
* Delphinidin 3,5-diglucoside + p-Coumaroyl-CoA <=> Delphinidin 3-O-beta-D-glucoside 5-O-(6-coumaroyl-beta-D-glucoside) + CoA (R07883)
* Pelargonidin 3-O-(6-O-malonyl-beta-D-glucoside) + Malonyl-CoA <=> Pelargonidin 3-O-3'',6''-O-dimalonylglucoside + CoA (R07884)
* Cyanidin 3-O-(6-O-malonyl-beta-D-glucoside) + Malonyl-CoA <=> Cyanidin 3-O-3'',6''-O-dimalonylglucoside + CoA (R07885)
* Delphinidin 3-O-(6''-O-malonyl)-beta-D-glucoside + Malonyl-CoA <=> Delphinidin 3-O-3'',6''-O-dimalonylglucoside + CoA (R07886)
* OPC6-CoA + Acetyl-CoA <=> CoA + 3-Oxo-OPC8-CoA (R07891)
* OPC4-CoA + Acetyl-CoA <=> CoA + 3-Oxo-OPC6-CoA (R07895)
* (+)-7-Isojasmonic acid CoA + Acetyl-CoA <=> CoA + 3-Oxo-OPC4-CoA (R07899)
* (+)-7-Isojasmonic acid CoA + H2O <=> CoA + (+)-7-Isojasmonic acid (R07902)
* Cyanidin 3-O-(6-O-p-coumaroyl)glucoside-5-O-glucoside + Malonyl-CoA <=> Malonylshisonin + CoA (R07910)
* Delphinidin 3-O-glucoside + Caffeoyl-CoA <=> Delphinidin 3-O-(6-caffeoyl-beta-D-glucoside) + CoA (R07926)
* Pelargonidin 3-O-glucoside + p-Coumaroyl-CoA <=> Pelargonidin 3-(6-p-coumaroyl)glucoside + CoA (R07927)
* Cyanidin 3-O-glucoside + Caffeoyl-CoA <=> Cyanidin 3-(6-p-caffeoyl)glucoside + CoA (R07928)
* Delphinidin 3-O-glucoside + p-Coumaroyl-CoA <=> Delphinidin 3-(6-p-coumaroyl)glucoside + CoA (R07929)
* Pelargonin + Caffeoyl-CoA <=> Pelargonidin 3-glucoside 5-caffeoylglucoside + CoA (R07930)
* Cyanidin 3,5-O-diglucoside + Caffeoyl-CoA <=> Cyanidin 3-glucoside 5-caffeoylglucoside + CoA (R07931)
* (4Z,7Z,10Z,13Z,16Z,19Z)-Docosahexaenoyl-CoA + Acetyl-CoA <=> CoA + (6Z,9Z,12Z,15Z,18Z,21Z)-3-Oxotetracosahexaenoyl-CoA (R07937)
* Delphinidin 3-O-glucoside + Malonyl-CoA <=> Delphinidin 3-O-(6''-O-malonyl)-beta-D-glucoside + CoA (R07938)
* Delphinidin 3,5-diglucoside + Caffeoyl-CoA <=> Delphinidin 3-glucoside 5-caffoyl-glucoside + CoA (R07944)
* (4Z,7Z,10Z,13Z,16Z)-Docosapentaenoyl-CoA + Acetyl-CoA <=> CoA + (6Z,9Z,12Z,15Z,18Z)-3-Oxotetracosapentaenoyl-CoA (R07953)
* Cinnamoyl-CoA + 3 Malonyl-CoA <=> Pinocembrin chalcone + 4 CoA + 3 CO2 (R07987)
* Caffeoyl-CoA + 3 Malonyl-CoA <=> Eriodictyol chalcone + 4 CoA + 3 CO2 (R07988)
* Feruloyl-CoA + 3 Malonyl-CoA <=> Homoeriodictyol chalcone + 4 CoA + 3 CO2 (R07989)
* 2,4-Diamino-6-nitrotoluene + Acetyl-CoA <=> 4-Acetamido-2-amino-6-nitrotoluene + CoA (R08036)
* Citronellate + CoA + ATP <=> Citronellyl-CoA + AMP + Diphosphate (R08088)
* 7-Methyl-3-oxo-6-octenoyl-CoA + CoA <=> 5-Methylhex-4-enoyl-CoA + Acetyl-CoA (R08091)
* 5-Methyl-3-oxo-4-hexenoyl-CoA + CoA <=> 3-Methylcrotonyl-CoA + Acetyl-CoA (R08095)
* Geranic acid + CoA <=> trans-Geranyl-CoA + H2O (R08097)
* 4-Fluorobenzoate + CoA + ATP <=> 4-Fluorobenzoyl-CoA + AMP + Diphosphate (R08117)
* 3'-N-Debenzoyltaxol + Benzoyl-CoA <=> Paclitaxel + CoA (R08171)
* Baccatin III + beta-Phenylalanoyl-CoA <=> 3'-N-Debenzoyl-2'-deoxytaxol + CoA (R08172)
* Stearoyl-CoA + H2O <=> CoA + Octadecanoic acid (R08174)
* Eicosanoyl-CoA + H2O <=> CoA + Icosanoic acid (R08175)
* Oleoyl-CoA + H2O <=> CoA + (9Z)-Octadecenoic acid (R08176)
* Linoleoyl-CoA + H2O <=> CoA + Linoleate (R08177)
* (9Z,12Z,15Z)-Octadecatrienoyl-CoA + H2O <=> CoA + (9Z,12Z,15Z)-Octadecatrienoic acid (R08178)
* (5Z,8Z,11Z,14Z,17Z)-Icosapentaenoyl-CoA + H2O <=> CoA + (5Z,8Z,11Z,14Z,17Z)-Icosapentaenoic acid (R08179)
* (4Z,7Z,10Z,13Z,16Z,19Z)-Docosahexaenoyl-CoA + H2O <=> CoA + (4Z,7Z,10Z,13Z,16Z,19Z)-Docosahexaenoic acid (R08180)
* gamma-Linolenoyl-CoA + H2O <=> CoA + (6Z,9Z,12Z)-Octadecatrienoic acid (R08181)
* 8,11,14-Eicosatrienoyl-CoA + H2O <=> CoA + Dihomo-gamma-linolenate (R08182)
* Arachidonyl-CoA + H2O <=> CoA + Arachidonate (R08183)
* Docosanoyl-CoA + H2O <=> CoA + Docosanoic acid (R08184)
* Tetracosanoyl-CoA + H2O <=> CoA + Tetracosanoic acid (R08185)
* Icosenoyl-CoA + H2O <=> CoA + Icosenoic acid (R08186)
* Docosenoyl-CoA + H2O <=> CoA + Erucic acid (R08187)
* Tetracosenoyl-CoA + H2O <=> CoA + (15Z)-Tetracosenoic acid (R08188)
* (7Z,10Z,13Z,16Z,19Z)-Docosapentaenoyl-CoA + H2O <=> CoA + (7Z,10Z,13Z,16Z,19Z)-Docosapentaenoic acid (R08189)
* (11Z,14Z)-Icosadienoyl-CoA + H2O <=> CoA + Icosadienoic acid (R08190)
* (7Z,10Z,13Z,16Z)-Docosatetraenoyl-CoA + H2O <=> CoA + Adrenic acid (R08191)
* (11Z,14Z,17Z)-Icosatrienoyl-CoA + H2O <=> CoA + Icosatrienoic acid (R08192)
* 2-Oxoglutarate + Acetyl-CoA <=> trans-Homoaconitate + CoA (R08213)
* Acetyl-CoA + Isoniazid <=> CoA + N-Acetylisoniazid (R08248)
* Acetyl-CoA + Acetylhydrazine <=> CoA + N,N'-Diacetylhydrazine (R08250)
* (13Z,16Z)-Docosadienoyl-CoA + H2O <=> CoA + (13Z,16Z)-Docosadienoic acid (R08273)
* 2-Oxoadipate + Acetyl-CoA + H2O <=> (R)-(Homo)2-citrate + CoA (R08331)
* 2-Oxopimelate + Acetyl-CoA + H2O <=> (R)-(Homo)3-citrate + CoA (R08332)
* Palmitoyl-CoA + 11-cis-Retinol <=> CoA + 11-cis-Retinyl palmitate (R08381)
* Ecgonine methyl ester + Benzoyl-CoA <=> Cocaine + CoA (R08430)
* Acetyl-CoA + Co(I) corrinoid protein + H+ <=> CO + Methyl-Co(III) corrinoid protein + CoA (R08433)
* Acetyl-CoA + (-)-Menthol <=> CoA + (-)-Menthyl acetate (R08530)
* Acetyl-CoA + (+)-Neomenthol <=> CoA + Neomenthyl acetate (R08531)
* Acetyl-CoA + (+)-Borneol <=> CoA + Bornyl acetate (R08532)
* 2-Oxoglutarate + CoA + NAD+ <=> Succinyl-CoA + CO2 + NADH + H+ (R08549)
* 4-Methyl-2-oxopentanoate + CoA + 2 Oxidized ferredoxin <=> 3-Methylbutanoyl-CoA + CO2 + 2 Reduced ferredoxin + H+ (R08566)
* (S)-3-Methyl-2-oxopentanoic acid + CoA + 2 Oxidized ferredoxin <=> (S)-2-Methylbutanoyl-CoA + CO2 + 2 Reduced ferredoxin + H+ (R08567)
* S-Palmitoylprotein + H2O <=> Hexadecanoic acid + [Protein]-L-cysteine (R08602)
* 4-Methylthio-2-oxobutanoic acid + Acetyl-CoA + H2O <=> 2-(2'-Methylthio)ethylmalic acid + CoA (R08619)
* 2-Oxo-5-methylthiopentanoic acid + Acetyl-CoA + H2O <=> 2-(3'-Methylthio)propylmalic acid + CoA (R08623)
* 2-Oxo-6-methylthiohexanoic acid + Acetyl-CoA + H2O <=> 2-(4'-Methylthio)butylmalic acid + CoA (R08627)
* 2-Oxo-7-methylthioheptanoic acid + Acetyl-CoA + H2O <=> 2-(5'-Methylthio)pentylmalic acid + CoA (R08631)
* 2-Oxo-8-methylthiooctanoic acid + Acetyl-CoA + H2O <=> 2-(6'-Methylthio)hexylmalic acid + CoA (R08640)
* 2-Oxo-9-methylthiononanoic acid + Acetyl-CoA + H2O <=> 2-(7'-Methylthio)heptylmalic acid + CoA (R08644)
* 2-Oxo acid + Acetyl-CoA + H2O <=> 2-Alkylmalic acid + CoA (R08680)
* Acyl-CoA + Tropine <=> CoA + O-Acyltropine (R08712)
* Acyl-CoA + Pseudotropine <=> CoA + O-Acylpseudotropine (R08713)
* 3alpha,7alpha,12alpha-Trihydroxy-5beta-cholestanoate + ATP + CoA <=> (25R)-3alpha,7alpha,12alpha-Trihydroxy-5beta-cholestan-26-oyl-CoA + AMP + Diphosphate (R08733)
* 3alpha,7alpha-Dihydroxy-5beta-cholestanate + ATP + CoA <=> (25R)-3alpha,7alpha-Dihydroxy-5beta-cholestanoyl-CoA + AMP + Diphosphate (R08738)
* Chenodeoxycholoyl-CoA + AMP + Diphosphate <=> Chenodeoxycholate + CoA + ATP (R08743)
* Chenodeoxycholoyl-CoA + Glycine <=> Glycochenodeoxycholate + CoA (R08744)
* Chenodeoxycholoyl-CoA + Taurine <=> Taurochenodeoxycholate + CoA (R08745)
* p-Coumaroyl-CoA + CoA + NAD+ + H2O <=> 4-Hydroxybenzoyl-CoA + Acetyl-CoA + NADH + H+ (R08767)
* p-Coumaroyl-CoA + Malonyl-CoA + Hexanoyl-CoA + H2O <=> 1-(4-Hydroxyphenyl)-1-decene-3,5-dione + 3 CoA + 2 CO2 (R08796)
* Feruloyl-CoA + Malonyl-CoA + Hexanoyl-CoA + H2O <=> 1-Dehydro-[6]-gingerdione + 3 CoA + 2 CO2 (R08797)
* p-Coumaroyl-CoA + Malonyl-CoA <=> p-Coumaroyl-diketide-CoA + CoA + CO2 (R08805)
* Feruloyl-CoA + Malonyl-CoA <=> Feruloyl-diketide-CoA + CoA + CO2 (R08806)
* p-Coumaroyl-diketide-CoA + p-Coumaroyl-CoA + H2O <=> Bisdemethoxycurcumin + 2 CoA + CO2 (R08807)
* p-Coumaroyl-diketide-CoA + Feruloyl-CoA + H2O <=> Demethoxycurcumin + 2 CoA + CO2 (R08808)
* Feruloyl-diketide-CoA + p-Coumaroyl-CoA + H2O <=> Demethoxycurcumin + 2 CoA + CO2 (R08809)
* Feruloyl-diketide-CoA + Feruloyl-CoA + H2O <=> Curcumin + 2 CoA + CO2 (R08810)
* 3-(Hydrohydroxyphosphoryl)pyruvate + Acetyl-CoA + H2O <=> 2-Phosphinomethylmalate + CoA (R08870)
* Demethylphosphinothricin + Acetyl-CoA <=> N-Acetyldemethylphosphinothricin + CoA (R08871)
* 3 p-Coumaroyl-CoA + Spermidine <=> N1,N5,N10-Tricoumaroyl spermidine + 3 CoA (R08983)
* Acyl-CoA + 1-Acylglycerophosphoinositol <=> CoA + 1-Phosphatidyl-D-myo-inositol (R09034)
* Acyl-CoA + 1-Acyl-sn-glycero-3-phosphoserine <=> CoA + Phosphatidylserine (R09035)
* Acyl-CoA + 1-Acyl-sn-glycero-3-phosphoglycerol <=> CoA + Phosphatidylglycerol (R09036)
* Acyl-CoA + Monolysocardiolipin <=> CoA + Cardiolipin (R09037)
* Acetyl-CoA + 5,6,7,8-Tetrahydromethanopterin <=> CoA + 5-Methyl-5,6,7,8-tetrahydromethanopterin + CO (R09096)
* Propanal + NAD+ + CoA <=> Propanoyl-CoA + NADH + H+ (R09097)
* Feruloyl-CoA + 16-Hydroxypalmitate <=> CoA + 16-Feruloyloxypalmitate (R09106)
* Feruloyl-CoA + Agmatine <=> CoA + Feruloylagmatine (R09255)
* p-Coumaroyl-CoA + Putrescine <=> CoA + p-Coumaroylputrescine (R09256)
* Feruloyl-CoA + Putrescine <=> CoA + Feruloylputrescine (R09257)
* 8 Malonyl-CoA + Acyl-carrier protein <=> 3,5,7,9,11,13,15-Heptaoxo-hexadecanoyl-[acp] + 8 CO2 + 8 CoA (R09258)
* 4-Hydroxybutanoic acid + ATP + CoA <=> 4-Hydroxybutyryl-CoA + AMP + Diphosphate (R09279)
* Succinyl-CoA + NADPH + H+ <=> Succinate semialdehyde + NADP+ + CoA (R09280)
* 3-Hydroxypropionyl-CoA + Diphosphate + AMP <=> 3-Hydroxypropanoate + CoA + ATP (R09286)
* Methyl-Co(III) corrinoid protein + CoA + CO2 + Reduced ferredoxin <=> Acetyl-CoA + Co(I) corrinoid protein + H2O + Oxidized ferredoxin (R09317)
* Malonyl-CoA + Acyl-CoA <=> 3-Oxoacyl-CoA + CoA + CO2 (R09419)
* Long-chain acyl-CoA + H2O <=> Long-chain fatty acid + CoA (R09450)
* Long-chain acyl-CoA + 2 NADPH + 2 H+ <=> Primary alcohol + 2 NADP+ + CoA (R09470)
* Acetoin + CoA + NAD+ <=> Acetaldehyde + Acetyl-CoA + NADH + H+ (R09524)
* Acetyl-CoA + Malonyl-CoA <=> Acetoacetyl-CoA + CoA + CO2 (R09527)
* Benzoyl-CoA + Benzyl alcohol <=> Benzyl benzoate + CoA (R09528)
* Sulfoacetaldehyde + CoA + NADP+ <=> Sulfoacetyl-CoA + NADPH + H+ (R09557)
* ATP + 3-Hydroxybenzoate + CoA <=> AMP + Diphosphate + 3-Hydroxybenzoyl-CoA (R09589)
* 3 Malonyl-CoA + Benzoyl-CoA <=> 4 CoA + 3,5-Dihydroxybiphenyl + 4 CO2 (R09621)
* 1-O-[2-(L-Cysteinamido)-2-deoxy-alpha-D-glucopyranosyl]-1D-myo-inositol + Acetyl-CoA <=> Mycothiol + CoA (R09622)
* Acetyl-CoA + 3-Hexenol <=> (3Z)-Hex-3-en-1-yl acetate + CoA (R09631)
* Fluoroacetyl-CoA + H2O <=> Fluoroacetate + CoA (R09643)
* 3-Oxo-5,6-dehydrosuberyl-CoA + CoA <=> 5-Carboxy-2-pentenoyl-CoA + Acetyl-CoA (R09839)
* Phenylacetyl-CoA + H2O <=> Phenylacetic acid + CoA (R09840)
* UDP-4-amino-4,6-dideoxy-N-acetyl-beta-L-altrosamine + Acetyl-CoA <=> UDP-2,4-bis(acetamido)-2,4,6-trideoxy-beta-L-altropyranose + CoA (R09842)
* N-Demethyl-desepoxymaytansinol + 2-Methylpropanoyl-CoA <=> N-Demethyl-desepoxyansamitocin P-3 + CoA (R09854)
* Acetyl-CoA + dTDP-3-amino-3,6-dideoxy-alpha-D-galactopyranose <=> CoA + dTDP-3-acetamido-3,6-dideoxy-alpha-D-galactopyranose (R09873)
* [(1R)-2,2,3-Trimethyl-5-oxocyclopent-3-enyl]acetate + ATP + CoA <=> AMP + Diphosphate + [(1R)-2,2,3-Trimethyl-5-oxocyclopent-3-enyl]acetyl-CoA (R10003)
* UDP-2-acetamido-4-amino-2,4,6-trideoxy-alpha-D-glucose + Acetyl-CoA <=> UDP-N,N'-diacetylbacillosamine + CoA (R10099)
* Acetyl-CoA + UDP-2-acetamido-3-amino-2,3-dideoxy-alpha-D-glucuronate <=> CoA + UDP-2,3-diacetamido-2,3-dideoxy-alpha-D-glucuronate (R10100)
* Acetyl-CoA + dTDP-4-amino-4,6-dideoxy-D-galactose <=> CoA + dTDP-4-acetamido-4,6-dideoxy-alpha-D-galactose (R10142)
* 3 Malonyl-CoA + Hexanoyl-CoA <=> 3 CoA + 3,5,7-Trioxododecanoyl-CoA + 3 CO2 (R10171)
* Octanoyl-CoA + Malonyl-[acyl-carrier protein] <=> 3-Oxodecanoyl-[acp] + CoA + CO2 (R10172)
* Malonyl-CoA + 2-Hydroxybenzoyl-CoA <=> 2 CoA + 4-Hydroxycoumarin + CO2 (R10173)
* Acetyl-CoA + dTDP-4-amino-4,6-dideoxy-D-glucose <=> CoA + dTDP-4-acetamido-4,6-dideoxy-D-glucose (R10174)
* Acetyl-CoA + Fumigaclavine B <=> CoA + Fumigaclavine A (R10200)
* 2-Oxoglutaryl-CoA + H2O <=> 2-Oxoglutarate + CoA (R10210)
* Acetyl-CoA + Tetrahydrosarcinapterin <=> CoA + 5-Methyl-H4SPT + CO (R10219)
* 2 p-Coumaroyl-CoA + Malonyl-CoA + H2O <=> 3 CoA + Bisdemethoxycurcumin + 2 CO2 (R10233)
* p-Coumaroyl-CoA + Malonyl-CoA + H2O <=> 2 CoA + 4-Hydroxycinnamoylmethane + 2 CO2 (R10234)
* p-Coumaroyl-CoA + Anthocyanidin 3-O-beta-D-glucoside <=> CoA + Anthocyanidin 3-O-[6-O-(4-hydroxycinnamoyl)-beta-D-glucoside] (R10237)
* 5 Malonyl-CoA <=> 5 CoA + 5,7-Dihydroxy-2-methyl-4H-chromen-4-one + 5 CO2 + H2O (R10238)
* 7 Malonyl-CoA + Hexanoyl-[acp] <=> 7 CoA + Norsolorinic acid anthrone + Acyl-carrier protein + 7 CO2 + 2 H2O (R10239)
* Tetrahydrofolate + Acetyl-CoA <=> 5-Methyltetrahydrofolate + CoA + CO (R10243)
* Coniferyl alcohol + Acetyl-CoA <=> Coniferyl acetate + CoA (R10253)
* 4-Coumaryl alcohol + Acetyl-CoA <=> Coumaryl acetate + CoA (R10254)
* 3,5,7-Trioxododecanoyl-CoA <=> CoA + 2,4-Dihydroxy-6-pentylbenzoate (R10278)
* Acetyl-CoA + Benzyl alcohol <=> CoA + Benzyl acetate (R10473)
* Acetyl-CoA + Cinnamyl alcohol <=> CoA + Cinnamyl acetate (R10474)
* Palmitoyl-CoA + [Protein]-L-cysteine <=> S-Palmitoylprotein + CoA (R10484)
* Malonyl-CoA + (S)-1-Pyrroline-5-carboxylate + H2O <=> CoA + (2S,5S)-trans-Carboxymethylproline + CO2 (R10485)
* Phenylpyruvate + Acetyl-CoA + H2O <=> 2-Benzylmalic acid + CoA (R10500)
* Acetyl-CoA + GDP-4-amino-4,6-dideoxy-alpha-D-mannose <=> CoA + GDP-4-acetamido-4,6-dideoxy-alpha-D-mannose (R10514)
* 2-Oxo acid + CoA + 2 Oxidized ferredoxin <=> Acyl-CoA + CO2 + 2 Reduced ferredoxin + 2 H+ (R10516)
* 3-Methylbutanoyl-CoA + S-Adenosyl-L-methionine <=> CoA + 5'-Methylthioadenosine + N-Isovaleryl-L-homoserine lactone (R10526)
* p-Coumaroyl-CoA + S-Adenosyl-L-methionine <=> CoA + 5'-Methylthioadenosine + N-(4-Coumaroyl)-L-homoserine lactone (R10529)
* Long-chain aldehyde + [Protein]-L-cysteine + NADP+ <=> [Protein]-S-(long-chain-acyl)-L-cysteine + NADPH + H+ (R10549)
* 3-Oxodecanoate + Anthraniloyl-CoA <=> CoA + 2-Heptyl-4(1H)-quinolone + CO2 + H2O (R10589)
* Octanoyl-CoA + L-Cysteinyl-protein <=> S-Octanoyl-L-cysteinyl-protein + CoA (R10590)
* L-Malyl-CoA + H2O <=> (S)-Malate + CoA (R10612)
* Anthraniloyl-CoA + Methanol <=> CoA + O-Methyl anthranilate (R10681)
* Hexadecanoyl-[acp] + CoA <=> Palmitoyl-CoA + Acyl-carrier protein (R10700)
* Acetyl-CoA + Malonyl-[acyl-carrier protein] <=> Acetoacetyl-[acp] + CoA + CO2 (R10707)
* Acetyl-CoA + Thienamycin <=> CoA + N-Acetylthienamycin (R10745)
* Acetyl-CoA + Deacetylepithienamycin F <=> CoA + Epithienamycin F (R10746)
* 4-Hydroxybutanoic acid + ATP + CoA <=> 4-Hydroxybutyryl-CoA + ADP + Orthophosphate (R10758)
* ATP + 3-[(3aS,4S,7aS)-7a-Methyl-1,5-dioxo-octahydro-1H-inden-4-yl]propanoate + CoA <=> AMP + Diphosphate + 3-[(3aS,4S,7aS)-7a-Methyl-1,5-dioxo-octahydro-1H-inden-4-yl]propanoyl-CoA (R10769)
* ATP + Delta4-Dafachronic acid + CoA <=> AMP + Diphosphate + (25S)-3-Oxocholest-4-en-26-oyl-CoA (R10770)
* ATP + 2-Hydroxy-7-methoxy-5-methyl-1-naphthoate + CoA <=> AMP + Diphosphate + 2-Hydroxy-7-methoxy-5-methyl-1-naphthoyl-CoA (R10771)
* ATP + 3-(Methylthio)propanoate + CoA <=> AMP + Diphosphate + 3-(Methylthio)propanoyl-CoA (R10820)
* Very-long-chain acyl-CoA + Malonyl-CoA <=> Very-long-chain 3-oxoacyl-CoA + CO2 + CoA (R10825)
* Pyruvate + CoA + Oxidized flavodoxin <=> Acetyl-CoA + CO2 + Reduced flavodoxin (R10866)
* Acetyl-CoA + Tabtoxinine-beta-lactam <=> CoA + N1-Acetyl-tabtoxinine-beta-lactam (R10893)
* 3-(Methylthio)acryloyl-CoA + 2 H2O <=> Acetaldehyde + Methanethiol + CoA + CO2 (R10936)
* 3-Oxopropionyl-CoA + H2O <=> 3-Oxopropanoate + CoA (R10947)
* 5 Malonyl-CoA <=> 1,3,6,8-Naphthalenetetrol + 5 CoA + 5 CO2 + H2O (R10965)
* 3 Malonyl-CoA <=> Phloroglucinol + 3 CoA + 3 CO2 (R10967)
* Propanoyl-CoA + Enzyme N6-(dihydrolipoyl)lysine <=> CoA + Enzyme N6-(S-propyldihydrolipoyl)lysine (R10998)
* Acetyl-CoA + 5 Malonyl-CoA + 3 NADPH + 3 H+ <=> 5-Methyl-1-naphthoate + 6 CoA + 5 CO2 + 4 H2O + 3 NADP+ (R11124)
* Acetyl-CoA + 5 Malonyl-CoA + 2 NADPH + 2 H+ <=> 2-Hydroxy-5-methyl-1-naphthoate + 6 CoA + 5 CO2 + 3 H2O + 2 NADP+ (R11125)
* Glycerone phosphate + Acetyl-CoA <=> 3-Hydroxy-5-phosphooxypentane-2,4-dione + CoA (R11182)
* 2 Sinapoyl-CoA + Spermidine <=> 2 CoA + N1,N8-Bis(sinapoyl)spermidine (R11199)
* 2 p-Coumaroyl-CoA + Spermidine <=> 2 CoA + N1,N8-Bis(4-coumaroyl)spermidine (R11200)
* Palmitoleoyl-CoA + [Wnt]-L-serine <=> CoA + [Wnt]-O-(9Z)-hexadec-9-enoyl-L-serine (R11201)
* ATP + 6-Methylsalicylate + CoA <=> AMP + Diphosphate + 6-Methylsalicylyl-CoA (R11370)
* 3-Hydroxy-7,8-dimethoxy-6-isopropoxy-2-naphthoate + CoA <=> 3-Hydroxy-7,8-dimethoxy-6-isopropoxy-2-naphthoyl-CoA (R11390)
* 2-Methylpropanoyl-CoA + 3 Malonyl-CoA <=> 4 CoA + 3 CO2 + Phlorisobutyrophenone (R11584)
* ATP + L-Carnitine + CoA <=> AMP + Diphosphate + L-Carnitinyl-CoA (R11632)
* Acetyl-CoA + H2O + 3-Phosphonopyruvate <=> (R)-2-(Phosphonomethyl)malate + CoA (R11708)
* Acyl-CoA + 2,6-Di-O-alpha-D-mannosyl-1-phosphatidyl-1D-myo-inositol <=> CoA + 2-O-(6-O-Acyl-alpha-D-mannosyl)-6-O-alpha-D-mannosyl-1-phosphatidyl-1D-myo-inositol (R11781)
* Acyl-CoA + 2-O-(alpha-D-Mannosyl)-1-phosphatidyl-1D-myo-inositol <=> CoA + 2-O-(6-O-Acyl-alpha-D-mannosyl)-1-phosphatidyl-1D-myo-inositol (R11782)
* Acetyl-CoA + Hydrazine <=> CoA + Acetylhydrazine (R11902)
* ATP + L-Firefly luciferin + CoA <=> AMP + Diphosphate + L-Firefly luciferyl-CoA (R11926)
* Acetyl-CoA + Ethanol <=> CoA + Ethyl acetate (R11957)
* 2 Acyl-CoA + H2O <=> (R)-2-Alkyl-3-oxoalkanoate + 2 CoA (R11958)
* 5-Carboxy-1-(5-O-phospho-beta-D-ribofuranosyl)pyridin-1-ium-3-carbonyl adenylate + [Protein]-L-cysteine <=> AMP + [Protein]-S-[5-carboxy-1-(5-O-phosphono-beta-D-ribofuranosyl)pyridin-1-ium-3-carbonyl]-L-cysteine (R12060)
* 1-(5-O-Phospho-beta-D-ribofuranosyl)-5-(sulfanylcarbonyl)pyridin-1-ium-3-carbonyl adenylate + [Protein]-L-cysteine <=> AMP + [Protein]-S-[1-(5-O-phosphono-beta-D-ribofuranosyl)-5-(sulfanylcarbonyl)pyridin-1-ium-3-carbonyl]-L-cysteine (R12064)
* Acetyl-CoA + L-Glutamate 5-semialdehyde <=> CoA + N-Acetyl-L-glutamate 5-semialdehyde (R12085)
* Octanoyl-CoA + 2-O-[alpha-D-Glucopyranosyl-(1->6)-alpha-D-glucopyranosyl]-D-glycerate <=> CoA + 2-O-[6-O-Octanoyl-alpha-D-glucopyranosyl-(1->6)-alpha-D-glucopyranosyl]-D-glycerate (R12159)
* Acetyl-CoA + alpha-D-Galactosamine 1-phosphate <=> CoA + N-Acetyl-alpha-D-galactosamine 1-phosphate (R12242)
* Long-chain acyl-CoA + alpha,alpha-Trehalose <=> 2-(Long-chain-fatty acyl)-trehalose + CoA (R12287)
* Mycolipenoyl-CoA + 2-(Long-chain-fatty acyl)-trehalose <=> 2-(Long-chain-fatty acyl)-3-mycolipenoyl-trehalose + CoA (R12288)
* ATP + Malonate + CoA <=> AMP + Diphosphate + Malonyl-CoA (R12300)
* Octanoyl-[acp] + CoA <=> Octanoyl-CoA + Acyl-carrier protein (R12430)
* Octanoyl-CoA + Lipoyl-carrier protein E2 <=> [Lipoyl-carrier protein E2]-N6-octanoyl-L-lysine + CoA (R12431)
* Stearoyl-CoA + 2-Sulfotrehalose <=> 2-O-Sulfo-2'-stearoyl-alpha,alpha-trehalose + CoA (R12465)
* Palmitoyl-CoA + 2-Sulfotrehalose <=> 2-O-Sulfo-2'-palmitoyl-alpha,alpha-trehalose + CoA (R12466)
* Long-chain acyl-CoA + Sterol <=> CoA + Long-chain 3-hydroxysterol ester (R12496)
* Acetyl-CoA + dTDP-3-amino-3,6-dideoxy-D-glucose <=> CoA + dTDP-3-acetamido-3,6-dideoxy-alpha-D-glucose (R12549)
* 3-Methylbutanoyl-CoA + Malonyl-[acyl-carrier protein] <=> 5-Methyl-3-oxohexanoyl-[acyl-carrier-protein] + CoA + CO2 (R12732)
